Regulated entity: CIAO2B cytosolic iron-sulfur protein assembly complex
Type: complex
Organism: Homo sapiens
Identifier: SIGNOR-C630
Members: CIAO2B, CIAO3, CIAO1, MMS19

Curated causal relations that act on it:
1. CIAO1 (Probable cytosolic iron-sulfur protein assembly protein CIAO1) is a component of CIAO2B cytosolic iron-sulfur protein assembly complex (complex).
  Evidence (PMID 23585563; Homo sapiens): The MMS19 complex consists of a core complex (MMS19-MIP18-CIAO1) and an external component (IOP1). The core complex catches and holds IOP1 via interaction with CIAO1. MMS19 in the core complex binds apoproteins. MIP18 connects CIAO1 and MMS19.
2. CIAO2B (Cytosolic iron-sulfur assembly component 2B) is a component of CIAO2B cytosolic iron-sulfur protein assembly complex (complex).
  Evidence (PMID 23585563; Homo sapiens): The MMS19 complex consists of a core complex (MMS19-MIP18-CIAO1) and an external component (IOP1). The core complex catches and holds IOP1 via interaction with CIAO1. MMS19 in the core complex binds apoproteins. MIP18 connects CIAO1 and MMS19.
3. CIAO3 (Cytosolic iron-sulfur assembly component 3) is a component of CIAO2B cytosolic iron-sulfur protein assembly complex (complex).
  Evidence (PMID 23585563; Homo sapiens): The MMS19 complex consists of a core complex (MMS19-MIP18-CIAO1) and an external component (IOP1). The core complex catches and holds IOP1 via interaction with CIAO1. MMS19 in the core complex binds apoproteins. MIP18 connects CIAO1 and MMS19.
4. MMS19 (MMS19 nucleotide excision repair protein homolog) is a component of CIAO2B cytosolic iron-sulfur protein assembly complex (complex).
  Evidence (PMID 23585563; Homo sapiens): The MMS19 complex consists of a core complex (MMS19-MIP18-CIAO1) and an external component (IOP1). The core complex catches and holds IOP1 via interaction with CIAO1. MMS19 in the core complex binds apoproteins. MIP18 connects CIAO1 and MMS19.